EC 2.8.3.18: succinyl-CoA:acetate CoA-transferase (BRENDA)
BRENDA pathways: alanine metabolism; citric acid cycle; propanol degradation
KEGG pathways: Butanoate metabolism; Microbial metabolism in diverse environments; Propanoate metabolism; Pyruvate metabolism; Valine, leucine and isoleucine degradation
MetaCyc pathways: (S)-lactate fermentation to propanoate, acetate and hydrogen; 3-hydroxypropanoate cycle; L-lysine degradation IV; L-lysine degradation X; TCA cycle VI (Helicobacter); TCA cycle VII (acetate-producers); acetate formation from acetyl-CoA (succinate); acetoacetate degradation (to acetyl CoA); anaerobic energy metabolism (invertebrates, mitochondrial); conversion of succinate to propanoate; ketolysis; propanoate fermentation to 2-methylbutanoate; pyruvate fermentation to acetone; pyruvate fermentation to propanoate I; pyruvate fermentation to propanoate II (acrylate pathway); succinate fermentation to butanoate

Protein:
- Trypanosoma brucei, Trichomonas vaginalis, Tritrichomonas foetus, Tritrichomonas foetus ATCC 30924, Cutibacterium granulosum, Cutibacterium granulosum VPI 0507 [Riviere 2004, van Grinsven 2008, Steinbüchel 1986, Zhang 2021]
- B3EY95; Acetobacter aceti, Acetobacter aceti 1023 [Mullins 2008, Murphy 2016]
- B3EY95 (B3EY95: gene aarC); Acetobacter aceti [Mullins 2012]
- B3EY95 (gene aarC); Acetobacter aceti 1023 [Mullins 2012]

Reaction and mechanism:
- succinyl-CoA + acetate = acetyl-CoA + succinate (reaction displays ping-pong kinetics and a modified-enzyme mechanism); Acetobacter aceti [Mullins 2008]
- succinyl-CoA + acetate = acetyl-CoA + succinate (the general half-reaction for class I CoA-transferases shows two tetrahedral oxyanion intermediates, which differ by whether CoA becomes attached to the external carbonyl, provided by the acyl-CoA/carboxylate substrate, or the internal carbonyl, provided by the essential active-site glutamate. Following exchange of the carboxylate product, the second half-reaction proceeds in the reverse order of the first half-reaction. In the first half-reaction, the binary enzyme·acyl-CoA complex is converted into a CoA thiolate complex that also contains an acylglutamyl anhydride adduct. Ping-pong kinetic mechanism. Val270 has a dual influence on carboxylate substrate selectivity, as a gate and as a clamp, Arg228 has an important kinetic role in carboxylate substrate binding. The auxiliary site nonselectively binds carboxylates at the threshold of the catalytic pocket, while selectivity is enforced by the conserved gating residue Val270 and the interior of the catalytic pocke); Acetobacter aceti [Mullins 2012]

Natural substrates and products:
- acetyl-CoA + succinate -> succinyl-CoA + acetate; Cutibacterium granulosum, Cutibacterium granulosum VPI 0507 [Zhang 2021]
- succinate + acetyl-CoA -> acetate + succinyl-CoA (acetate producing pathway); Trypanosoma brucei [Riviere 2004]
- succinyl-CoA + acetate -> acetyl-CoA + succinate; Acetobacter aceti, Acetobacter aceti 1023 [Murphy 2016]
- succinyl-CoA + acetate -> acetyl-CoA + succinate (via an acetylglutamyl anhydride intermediate and glutamyl-CoA thioester adduct); Acetobacter aceti [Mullins 2012]

Substrates and products:
- no activity with glycolate, glyoxylate, oxalate, trifluoroacetate, DL-lactate, L-lactate, malonate, pyruvate, maleate, butyrate, D-tartrate, L-tartrate, 2-oxooglutarate, citrate, or DL-isocitrate; Acetobacter aceti, Acetobacter aceti 1023 [Mullins 2012]
- substrate specificity, overview. Acetoacetate, propionate, D-malate, fumarate, L-malate, formate, oxaloacetate, DL-methylsuccinate, glutarate are alternate substrates, no activity with glycolate, glyoxylate, oxalate, trifluoroacetate, DL-lactate, L-lactate, malonate, pyruvate, maleate, butyrate, D-tartrate, L-tartrate, 2-oxooglutarate, citrate, or DL-isocitrate; Acetobacter aceti, Acetobacter aceti 1023 [Mullins 2012]
- acetate + succinyl-CoA <=> succinate + acetyl-CoA; Acetobacter aceti [Mullins 2008]
- acetoacetate + succinyl-CoA <=> succinate + acetoacetyl-CoA; Acetobacter aceti [Mullins 2008]
- acetyl-CoA + acetoacetate <=> acetoacetyl-CoA + acetate (0.35% of the activity with succinate); Acetobacter aceti [Mullins 2012]
- acetyl-CoA + D-malate <=> D-malyl-CoA + acetate (0.28% of the activity with succinate); Acetobacter aceti [Mullins 2012]
- acetyl-CoA + fumarate <=> fumaryl-CoA + acetate (0.20% of the activity with succinate); Acetobacter aceti [Mullins 2012]
- acetyl-CoA + propionate <=> propionyl-CoA + acetate (0.34% of the activity with succinate); Acetobacter aceti [Mullins 2012]
- acetyl-CoA + succinate <=> succinyl-CoA + acetate; Acetobacter aceti, Tritrichomonas foetus, Tritrichomonas foetus ATCC 30924 [Mullins 2008, Mullins 2012, Steinbüchel 1986]
- succinate + acetyl-CoA -> acetate + succinyl-CoA; Trypanosoma brucei, Trichomonas vaginalis [Riviere 2004, van Grinsven 2008]
- succinate + dethiaacetyl-CoA -> ?; Acetobacter aceti [Mullins 2008]
- succinyl-CoA + acetate <=> acetyl-CoA + succinate; Acetobacter aceti [Mullins 2008]
- succinyl-CoA + acetate <=> acetyl-CoA + succinate (5.1% of the activity with succinate + acetyl-CoA); Acetobacter aceti [Mullins 2012]
- succinyl-CoA + acetoacetate -> acetoacetyl-CoA + succinate; Acetobacter aceti [Mullins 2012]
- succinyl-CoA + acetoacetate <=> acetoacetyl-CoA + succinate; Acetobacter aceti [Mullins 2008]
- succinyl-CoA + D-malate -> D-malyl-CoA + succinate; Acetobacter aceti [Mullins 2012]
- succinyl-CoA + DL-methylsuccinate -> DL-methylsuccinyl-CoA + succinate; Acetobacter aceti [Mullins 2012]
- succinyl-CoA + formate -> formyl-CoA + succinate; Acetobacter aceti [Mullins 2012]
- succinyl-CoA + fumarate -> fumaryl-CoA + succinate; Acetobacter aceti [Mullins 2012]
- succinyl-CoA + glutarate -> glutaryl-CoA + succinate; Acetobacter aceti [Mullins 2012]
- succinyl-CoA + L-malate -> L-malyl-CoA + succinate; Acetobacter aceti [Mullins 2012]
- succinyl-CoA + oxaloacetate -> oxaloacetyl-CoA + succinate; Acetobacter aceti [Mullins 2012]
- succinyl-CoA + propionate -> propionyl-CoA + succinate; Acetobacter aceti [Mullins 2012]

Inhibitors (-):
- acetate; Acetobacter aceti [Mullins 2012]
- acetate (substrate inhibition. Enzyme shows an increased substrate inhibition at a lower pH); Acetobacter aceti [Mullins 2008]
- citrate (weak competitive inhibition against succinate); Acetobacter aceti [Mullins 2012]
- dethiaacetyl-CoA; Acetobacter aceti [Mullins 2008]
- Sodium borohydride; Acetobacter aceti [Mullins 2008]
- succinate (weak competitive inhibition); Acetobacter aceti [Mullins 2012]

Ki:
- 0.016 mM for dethiaacetyl-CoA; Acetobacter aceti [Mullins 2008]
- 0.0166 mM for dethiaacetyl-CoA (pH 8.0, 25°C); Acetobacter aceti [Mullins 2008]
- 1100 mM for acetate (pH 6.0, 25°C); Acetobacter aceti [Mullins 2008]
- 1100 mM for acetate (pH: 6.0, shows an increased substrate inhibition at a lower pH); Acetobacter aceti [Mullins 2008]
- 150 mM for citrate (pH 8.0, temperature not specified in the publication); Acetobacter aceti [Mullins 2012]
- 150 mM for succinate (pH 8.0, 30°C); Acetobacter aceti [Mullins 2012]
- 1600 mM for acetate (pH 8.0, 25°C); Acetobacter aceti [Mullins 2008]
- 1600 mM for acetate (pH 8.0, temperature not specified in the publication); Acetobacter aceti [Mullins 2012]
- 1600 mM for acetate (pH: 8.0); Acetobacter aceti [Mullins 2008]
- 500 mM for acetate (pH 5.0, 25°C); Acetobacter aceti [Mullins 2008]
- 500 mM for acetate (pH: 5.0, shows an increased substrate inhibition at a lower pH); Acetobacter aceti [Mullins 2008]

KM:
- steady-state kinetic analysis using a Michaelis-Menten model, a substrate inhibition model, or a competitive inhibition model, overview. Arg228 has an important kinetic role in carboxylate substrate binding; Acetobacter aceti [Mullins 2012]
- 0.022 mM for acetyl-CoA (pH 8.0, 25°C); Acetobacter aceti [Mullins 2008]
- 0.0221 mM for succinyl-CoA; Acetobacter aceti [Mullins 2008]
- 0.0221 mM for succinyl-CoA (pH 8.0, 25°C); Acetobacter aceti [Mullins 2008]
- 0.0223 mM for acetyl-CoA; Acetobacter aceti [Mullins 2008]
- 0.045 mM for succinate (pH 7.0, 30°C); Tritrichomonas foetus [Steinbüchel 1986]
- 0.36 mM for succinate; Trichomonas vaginalis [van Grinsven 2008]
- 0.9 mM for succinate; Acetobacter aceti [Mullins 2008]
- 0.9 mM for succinate (pH 8.0, 25°C); Acetobacter aceti [Mullins 2008]
- 130 mM for acetoacetate; Acetobacter aceti [Mullins 2008]
- 130 mM for acetoacetate (pH 8.0, 25°C); Acetobacter aceti [Mullins 2008]
- 29 mM for acetate (pH 5.0, 25°C); Acetobacter aceti [Mullins 2008]
- 51 mM for acetate (pH 6.0, 25°C); Acetobacter aceti [Mullins 2008]
- 70 mM for acetate; Acetobacter aceti [Mullins 2008]
- 70 mM for acetate (pH 8.0, 25°C); Acetobacter aceti [Mullins 2008]

kcat:
- 147 s-1 for acetate (pH 6.0, 25°C); Acetobacter aceti [Mullins 2008]
- 201 s-1 for succinyl-CoA; Acetobacter aceti [Mullins 2008]
- 201 s-1 for succinyl-CoA (pH 8.0, 25°C); Acetobacter aceti [Mullins 2008]
- 280 s-1 for acetate; Acetobacter aceti [Mullins 2008]
- 280 s-1 for acetate (pH 8.0, 25°C); Acetobacter aceti [Mullins 2008]
- 36.5 s-1 for acetoacetate; Acetobacter aceti [Mullins 2008]
- 36.5 s-1 for acetoacetate (pH 8.0, 25°C); Acetobacter aceti [Mullins 2008]
- 49 s-1 for acetate (pH 5.0, 25°C); Acetobacter aceti [Mullins 2008]
- 70.9 s-1 for succinate; Acetobacter aceti [Mullins 2008]
- 70.9 s-1 for succinate (pH 8.0, 25°C); Acetobacter aceti [Mullins 2008]
- 75.2 s-1 for acetyl-CoA; Acetobacter aceti [Mullins 2008]
- 75.2 s-1 for acetyl-CoA (pH 8.0, 25°C); Acetobacter aceti [Mullins 2008]

kcat/KM:
- 0.000074 mM-1 s-1 for succinyl-CoA (pH 8.0, 30°C, mutant S71A); Acetobacter aceti [Mullins 2012]
- 0.00013 mM-1 s-1 for succinyl-CoA (pH 8.0, 30°C, mutant R228E); Acetobacter aceti [Mullins 2012]
- 0.00039 mM-1 s-1 for succinyl-CoA (pH 8.0, 30°C, mutant N347A); Acetobacter aceti [Mullins 2012]
- 0.0007 mM-1 s-1 for acetyl-CoA (pH 8.0, 30°C, mutant N347A); Acetobacter aceti [Mullins 2012]
- 0.0007 mM-1 s-1 for acetyl-CoA (pH 8.0, 30°C, mutant S71A); Acetobacter aceti [Mullins 2012]
- 0.0023 mM-1 s-1 for acetyl-CoA (pH 8.0, 30°C, mutant R228E); Acetobacter aceti [Mullins 2012]
- 0.0034 mM-1 s-1 for acetyl-CoA (pH 8.0, 30°C, His6-tagged wild-type enzyme); Acetobacter aceti [Mullins 2012]
- 0.005 mM-1 s-1 for acetyl-CoA (pH 8.0, 30°C, mutant E435D); Acetobacter aceti [Mullins 2012]
- 0.009 mM-1 s-1 for succinyl-CoA (pH 8.0, 30°C, His6-tagged wild-type enzyme and mutant E435D); Acetobacter aceti [Mullins 2012]
- 0.029 mM-1 s-1 for acetate (mutant S71A, pH 8.0, temperature not specified in the publication); Acetobacter aceti [Mullins 2012]
- 0.029 mM-1 s-1 for acetate (pH 8.0, 30°C, mutant S71A); Acetobacter aceti [Mullins 2012]
- 0.03 mM-1 s-1 for succinate (mutant S71A, pH 8.0, temperature not specified in the publication); Acetobacter aceti [Mullins 2012]
- 0.03 mM-1 s-1 for succinate (pH 8.0, 30°C, mutant S71A); Acetobacter aceti [Mullins 2012]
- 0.074 mM-1 s-1 for succinyl-CoA (mutant S71A, pH 8.0, temperature not specified in the publication); Acetobacter aceti [Mullins 2012]
- 0.13 mM-1 s-1 for succinyl-CoA (mutant R228E, pH 8.0, temperature not specified in the publication); Acetobacter aceti [Mullins 2012]
- 0.16 mM-1 s-1 for acetate (mutant N347A, pH 8.0, temperature not specified in the publication); Acetobacter aceti [Mullins 2012]
- 0.16 mM-1 s-1 for acetate (pH 8.0, 30°C, mutant N347A); Acetobacter aceti [Mullins 2012]
- 0.28 mM-1 s-1 for acetoacetate (pH 8.0, 25°C); Acetobacter aceti [Mullins 2008]
- 0.3 mM-1 s-1 for succinate (mutant R228E, pH 8.0, temperature not specified in the publication); Acetobacter aceti [Mullins 2012]
- 0.3 mM-1 s-1 for succinate (pH 8.0, 30°C, mutant R228E); Acetobacter aceti [Mullins 2012]
- 0.39 mM-1 s-1 for succinyl-CoA (mutant N347A, pH 8.0, temperature not specified in the publication); Acetobacter aceti [Mullins 2012]
- 0.6 mM-1 s-1 for acetate (mutant R228E, pH 8.0, temperature not specified in the publication); Acetobacter aceti [Mullins 2012]
- 0.6 mM-1 s-1 for acetate (pH 8.0, 30°C, mutant R228E); Acetobacter aceti [Mullins 2012]
- 0.7 mM-1 s-1 for acetyl-CoA (mutant N347A, pH 8.0, temperature not specified in the publication); Acetobacter aceti [Mullins 2012]
- 0.7 mM-1 s-1 for acetyl-CoA (mutant S71A, pH 8.0, temperature not specified in the publication); Acetobacter aceti [Mullins 2012]
- 2.7 mM-1 s-1 for succinate (mutant N347A, pH 8.0, temperature not specified in the publication); Acetobacter aceti [Mullins 2012]
- 2.7 mM-1 s-1 for succinate (pH 8.0, 30°C, mutant N347A); Acetobacter aceti [Mullins 2012]
- 3 mM-1 s-1 for acetate (mutant E435D, pH 8.0, temperature not specified in the publication); Acetobacter aceti [Mullins 2012]
- 3 mM-1 s-1 for acetate (pH 8.0, 30°C, mutant E435D); Acetobacter aceti [Mullins 2012]
- 3.4 mM-1 s-1 for acetyl-CoA (wild-type, pH 8.0, temperature not specified in the publication); Acetobacter aceti [Mullins 2012]
- 3400 mM-1 s-1 for acetyl-CoA (pH 8.0, 25°C); Acetobacter aceti [Mullins 2008]
- 4 mM-1 s-1 for acetate (pH 8.0, 25°C); Acetobacter aceti [Mullins 2008]
- 4 mM-1 s-1 for acetate (pH 8.0, 30°C, His6-tagged wild-type enzyme); Acetobacter aceti [Mullins 2012]
- 4 mM-1 s-1 for acetate (wild-type, pH 8.0, temperature not specified in the publication); Acetobacter aceti [Mullins 2012]
- 5.2 mM-1 s-1 for acetyl-CoA (mutant E435D, pH 8.0, temperature not specified in the publication); Acetobacter aceti [Mullins 2012]
- 73 mM-1 s-1 for succinate (mutant E435D, pH 8.0, temperature not specified in the publication); Acetobacter aceti [Mullins 2012]
- 73 mM-1 s-1 for succinate (pH 8.0, 30°C, mutant E435D); Acetobacter aceti [Mullins 2012]
- 79 mM-1 s-1 for succinate (pH 8.0, 25°C); Acetobacter aceti [Mullins 2008]
- 79 mM-1 s-1 for succinate (pH 8.0, 30°C, His6-tagged wild-type enzyme); Acetobacter aceti [Mullins 2012]
- 79 mM-1 s-1 for succinate (wild-type, pH 8.0, temperature not specified in the publication); Acetobacter aceti [Mullins 2012]
- 9 mM-1 s-1 for succinyl-CoA (mutant E435D, pH 8.0, temperature not specified in the publication); Acetobacter aceti [Mullins 2012]
- 9 mM-1 s-1 for succinyl-CoA (wild-type, pH 8.0, temperature not specified in the publication); Acetobacter aceti [Mullins 2012]
- 9000 mM-1 s-1 for succinyl-CoA (pH 8.0, 25°C); Acetobacter aceti [Mullins 2008]

Specific activity:
- 0.007 µmol/min/mg (specific activity of recombinant TvASCT expressed in CHO cells); Trichomonas vaginalis [van Grinsven 2008]
- 0.01 µmol/min/mg (knock out mutant); Trypanosoma brucei [Riviere 2004]
- 0.053 µmol/min/mg (strain 2002, reverse reaction, pH 8.0); Acetobacter aceti [Mullins 2008]
- 0.058 µmol/min/mg (wildtype); Trypanosoma brucei [Riviere 2004]
- 0.083 µmol/min/mg (strain 1023, reverse reaction, pH 8.0); Acetobacter aceti [Mullins 2008]
- 0.114 µmol/min/mg (strain 2002, forward reaction, pH 8.0); Acetobacter aceti [Mullins 2008]
- 0.157 µmol/min/mg (rescued clone, i.e. knock out mutant transfected with the vector pTSArib.ASCT, resulting in overexpression); Trypanosoma brucei [Riviere 2004]
- 0.17 µmol/min/mg (strain 1023, forward reaction, pH 8.0); Acetobacter aceti [Mullins 2008]

Function:
- the nucleophilic glutamate is held at a near-ideal angle for attack as the thioester oxygen is forced into an oxyanion hole composed of Gly388 NH and CoA N2''. CoA is nearly immobile along its entire length during all stages of the enzyme reaction. Spatial and sequence conservation of key residues indicates that this mechanism is general among class I CoA-transferases, structural model for the AarC mechanism, overview. An auxiliary carboxylate binding site, located just outside the AarC catalytic pocket, contributes to the efficient recognition and conversion of the physiological carboxylate substrates. Protein conformational dynamics, overview. Arg228 has an important kinetic role in carboxylate substrate binding. Regulation of carboxylate access to the active-site glutamate, overview; Acetobacter aceti [Mullins 2012]
- evolution (the enzyme belongs to the class I-CoA-transferases, which, typified by mitochondrial succinyl-CoA:3-oxoacid CoA-transferase, form multiple covalent adducts involving an essential glutamate residue. Arg228 is found in only AarC and several closely allied SCACT group sequences, EC 6.2.1); Acetobacter aceti [Mullins 2012]
- evolution (the succinyl-CoA:acetate CoA-transferase/succinyl-CoA synthetase pathway is encoded by 30 species belonging to 5 different phyla, showing that a diverse range of bacteria encode this pathway. The SCACT/SCS pathway is important for acetate formation in many branches of the tree of life); Cutibacterium granulosum [Zhang 2021]
- metabolism (the enzyme is involved in fermentation of glucose (succinyl-CoA:acetate CoA-transferase/succinyl-CoA synthetase pathway). The enzyme is responsible for forming both acetate and propionate); Cutibacterium granulosum [Zhang 2021]
- physiological function (enzyme AarC is succinyl-coenzyme A:acetate CoA-transferase, which replaces succinyl-CoA synthetase in a variant citric acid cycle. This bypass appears to reduce metabolic demand for free CoA, reliance upon nucleotide pools, and the likely effect of variable cytoplasmic pH upon citric acid cycle flux); Acetobacter aceti [Mullins 2008]
- physiological function (low concentrations of succinate stimulate the anaerobic pyruvate metabolism of hydrogenosomes. A major function of succinate may be the intraorganellar shuttling of CoA from acetate to succinate as complied by acetate/succinate CoA-transferase); Tritrichomonas foetus [Steinbüchel 1986]
- physiological function (the enzyme is an acetic acid resistance factor AarC that is required for acetate resistance by vinegar factory strain Acetobacter aceti 1023. The enzyme acts in a variant citric acid cycle that overoxidizes acetic acid to CO2, which then diffuses into the acidic culture medium); Acetobacter aceti [Mullins 2012]

Localisation:
- hydrogenosome; Trichomonas vaginalis, Tritrichomonas foetus [van Grinsven 2008, Steinbüchel 1986]

Source tissue:
- procyclic form (procyclic cell); Trypanosoma brucei [Riviere 2004]

Variants:
- E294A (complete loss of activity); Acetobacter aceti [Mullins 2012]
- E294A (site-directed mutagenesis, the mutant specific catalytic activity is 10000fold reduced compared to the wild-type enzyme, ligand bound crystal structure modeling); Acetobacter aceti [Mullins 2012]
- E435A (mutant protein is completely insoluble); Acetobacter aceti [Mullins 2012]
- E435A (site-directed mutagenesis, the mutant is completely insoluble, ligand bound crystal structure determination and analysis, the mutant crystallizes in a closed complex containing dethiaacetyl-CoA, which adopts an unusual curled conformation); Acetobacter aceti [Mullins 2012]
- E435D (activity similar to wild-type); Acetobacter aceti [Mullins 2012]
- E435D (site-directed mutagenesis, the mutant catalytic properties are nearly equivalent to those of the His6-tagged wild-type enzyme, ligand bound crystal structure modeling); Acetobacter aceti [Mullins 2012]
- E435Q (mutant protein is completely insoluble); Acetobacter aceti [Mullins 2012]
- E435Q (site-directed mutagenesis, the mutant is completely insoluble, ligand bound crystal structure modeling); Acetobacter aceti [Mullins 2012]
- N347A (large decrease in catalytic activity); Acetobacter aceti [Mullins 2012]
- N347A (site-directed mutagenesis, the mutant shows impaired catalytic activity, but the apparent affinities for all four substrates are largely unaffected, ligand bound crystal structure modeling); Acetobacter aceti [Mullins 2012]
- N347A (the mutant retains about 15% of wild type specific activity); Acetobacter aceti [Murphy 2016]
- R228E (large decrease in catalytic activity); Acetobacter aceti [Mullins 2012]
- R228E (site-directed mutagenesis, the mutant has a specific defect in its ability to bind both carboxylate substrates, ligand bound crystal structure modeling); Acetobacter aceti [Mullins 2012]
- S71A (large decrease in catalytic activity); Acetobacter aceti [Mullins 2012]
- S71A (site-directed mutagenesis, the mutant shows impaired catalytic activity associated with lower kcat values, ligand bound crystal structure modeling); Acetobacter aceti [Mullins 2012]

Subunits:
- trimer (3 * 55847, ESI-MS, 3 * 55847, calculated, His-tagged recombinant protein); Acetobacter aceti [Mullins 2008]

Molecular weight:
- 160000 Da (gel filtration, His-tagged recombinant protein); Acetobacter aceti [Mullins 2008]
- 53000 Da (SDS-PAGE); Trypanosoma brucei [Riviere 2004]
- 55847 Da (3 * 55847, ESI-MS, 3 * 55847, calculated, His-tagged recombinant protein); Acetobacter aceti [Mullins 2008]
- 57000 Da (predicted from cDNA); Trichomonas vaginalis [van Grinsven 2008]

pH optimum:
- 7.4 (assay at); Trichomonas vaginalis [van Grinsven 2008]
- 8 (assay at); Acetobacter aceti [Mullins 2008, Mullins 2012]

Temperature optimum:
- 20 °C (assay at); Trichomonas vaginalis [van Grinsven 2008]
- 25 °C (assay at); Acetobacter aceti [Mullins 2008]
- 30 °C (assay at); Acetobacter aceti [Mullins 2012]

pI:
- 6.2 (calculated); Acetobacter aceti [Mullins 2008]

pH stability:
- 3.8 (unstable below); Acetobacter aceti [Mullins 2012]
- 3.8-6.8; Acetobacter aceti [Mullins 2012]

Crystal structure:
- crystal structures of a C-terminally His6-tagged form of several wild-type and mutant complexes, including freeze-trapped acetylglutamyl anhydride and glutamyl-CoA thioester adducts. The latter shows the acetate product bound to an auxiliary site that is required for efficient carboxylate substrate recognition. Mutant E294A crystallizes in a closed complex containing dethiaacetyl-CoA, which adopts an unusual curled conformation. A model of the acetyl-CoA Michaelis complex reveals that the nucleophilic glutamate is held at a near-ideal angle for attack as the thioester oxygen is forced into an oxyanion hole composed of Gly388 NH and CoA N2'' CoA is nearly immobile along its entire length during all stages of the enzyme reaction; Acetobacter aceti [Mullins 2012]
- enzyme bound to dethiaacetyl-CoA and acetate, hanging drop vapor diffusion method, using 0.9 M sodium citrate, 0.1 M imidazole-HCl, pH 8.2, and 25 mM 2-mercaptoethanol; Acetobacter aceti [Murphy 2016]
- native and C-terminally His6-tagged wild-type enzymes in complexes including freeze-trapped acetylglutamyl anhydride and glutamyl-CoA thioester adducts, hanging drop vapor diffusion method, mixing of 0.002 ml of protein solution containing 5.6 mg/ml AarC in 45 mM potassium phosphate, pH 8.0, 90 mM potassium chloride, and 2 mM CoA or 6.0 mg/ml His6-tagged AarC in 45 mM Tris-HCl, pH 8.0, 90 mM potassium chloride, and 2 mM CoA, with 0.002 ml of reservoir solution containing 0.8-1.0 M sodium citrate, 0.1 M imidazole, pH 8.2, and 25 mM 2-mercaptoethanol for orthorhombic crystals or 1.7-2.0 M ammonium sulfate, 0.2 M sodium chloride, 0.1 M sodium cacodylate, pH 6.5, and 25 mM 2-mercaptoethanol for hexagonal crystals, room temperature of about 22°C, X-ray diffraction structure determination and analysis; Acetobacter aceti [Mullins 2012]

Cloning:
- expressed in CHO cells; Trichomonas vaginalis [van Grinsven 2008]
- expressed in Escherichia coli as a C-terminal hexahistidine-containing fusion peptide; Acetobacter aceti [Mullins 2008]
- expressed in Escherichia coli C41(DE3) cells; Acetobacter aceti [Murphy 2016]
- expression in Escherichia coli; Acetobacter aceti [Mullins 2008, Mullins 2012]
- expression in Escherichia coli 5alpha; Cutibacterium granulosum [Zhang 2021]
- gene aarC, sequence comparisons and phylogenetic analysis, expression of C-terminally His6-tagged wild-type and mutant enzymes; Acetobacter aceti [Mullins 2012]
- overexpression in Trypanosoma brucei; Trypanosoma brucei [Riviere 2004]

Purification:
- using an ammonium sulfate fractionation procedure and an immobilized-metal affinity step. An 8-liter culture yields 9.5 mg of purified protein; Acetobacter aceti [Mullins 2008]

Application:
- medicine (the enzyme seems to be a logical target for broad-spectrum anti-parasitic drugs); Trypanosoma brucei [Riviere 2004]

Names used:
- AarC; Acetobacter aceti [Mullins 2012, Murphy 2016]
- acetate CoA-transferase; Acetobacter aceti [Mullins 2008]
- acetate/succinate CoA-transferase; Tritrichomonas foetus [Steinbüchel 1986]
- acetate:succinate CoA-transferase; Trichomonas vaginalis [van Grinsven 2008]
- acetic acid resistance factor; Acetobacter aceti [Mullins 2012]
- acetyl:succinate CoA-transferase; Trypanosoma brucei [Riviere 2004]
- ASCT; Trypanosoma brucei [Riviere 2004]
- SCACT; Acetobacter aceti, Cutibacterium granulosum [Mullins 2008, Mullins 2012, Zhang 2021]
- SCOT; Acetobacter aceti [Mullins 2012]
- succinyl coenzyme A:acetate CoA-transferase; Cutibacterium granulosum [Zhang 2021]
- succinyl-CoA:3-oxoacid CoA-transferase; Acetobacter aceti [Mullins 2012]
- succinyl-CoA:acetate CoA-transferase; Acetobacter aceti [Mullins 2008, Mullins 2012, Murphy 2016]
- succinyl-coenzyme A:acetate CoA-transferase; Acetobacter aceti [Mullins 2012]
- TvASCT; Trichomonas vaginalis [van Grinsven 2008]

References:
[Riviere 2004] Riviere, L.; van Weelden, S.W.; Glass, P.; Vegh, P.; Coustou, V.; Biran, M.; van Hellemond, J.J.; Bringaud, F.; Tielens, A.G.; Boshart, M. Acetyl:succinate CoA-transferase in procyclic Trypanosoma brucei. Gene identification and role in carbohydrate metabolism (2004), J. Biol. Chem., 279, 45337-45346.
[Mullins 2008] Mullins, E.A.; Francois, J.A.; Kappock, T.J. A specialized citric acid cycle requiring succinyl-coenzyme A (CoA):acetate CoA-transferase (AarC) confers acetic acid resistance on the acidophile Acetobacter aceti (2008), J. Bacteriol., 190, 4933-4940.
[van Grinsven 2008] van Grinsven, K.W.; Rosnowsky, S.; van Weelden, S.W.; Puetz, S.; van der Giezen, M.; Martin, W.; van Hellemond, J.J.; Tielens, A.G.; Henze, K. Acetate:succinate CoA-transferase in the hydrogenosomes of Trichomonas vaginalis: identification and characterization (2008), J. Biol. Chem., 283, 1411-1418.
[Mullins 2012] Mullins, E.A.; Kappock, T.J. Crystal structures of Acetobacter aceti succinyl-coenzyme A (CoA):acetate CoA-transferase reveal specificity determinants and illustrate the mechanism used by class I CoA-transferases (2012), Biochemistry, 51, 8422-8434.
[Steinbüchel 1986] Steinbüchel, A.; Müller, M. Anaerobic pyruvate metabolism of Tritrichomonas foetus and Trichomonas vaginalis hydrogenosomes (1986), Mol. Biochem. Parasitol., 20, 57-65.
[Murphy 2016] Murphy, J.; Mullins, E.; Kappock, T. Functional dissection of the bipartite active site of the class I coenzyme A (CoA)-transferase succinyl-CoA:acetate CoA-transferase (2016), Front. Chem., 4, 23.
[Zhang 2021] Zhang, B.; Lingga, C.; Bowman, C.; Hackmann, T.J. A new pathway for forming acetate and synthesizing ATP during fermentation in bacteria (2021), Appl. Environ. Microbiol., 87, e0295920 .